Organism: Buchnera aphidicola subsp. Acyrthosiphon pisum (strain 5A)

Sub-pathway: (S)-dihydroorotate from bicarbonate
Step 2 of 3: Aspartate carbamoyltransferase catalytic subunit, gene pyrB (BUAP5A_362), UniProt B8D9F4, EC 2.1.3.2
  carbamoyl phosphate + L-aspartate = N-carbamoyl-L-aspartate + phosphate + H(+) [RHEA:20013]
  Evidence for the pathway: by sequence model
Step 3 of 3: Dihydroorotase, gene pyrC (BUAP5A_328), UniProt B8D9C1, EC 3.5.2.3
  (S)-dihydroorotate + H2O = N-carbamoyl-L-aspartate + H(+) [RHEA:24296]
  Cofactors: Zn(2+)
  Evidence for the pathway: by sequence model

Sub-pathway: UMP from orotate
Step 1 of 2: Orotate phosphoribosyltransferase, gene pyrE (BUAP5A_552), UniProt B8D8C3, EC 2.4.2.10
  orotidine 5'-phosphate + diphosphate = orotate + 5-phospho-alpha-D-ribose 1-diphosphate [RHEA:10380]
  Cofactors: Mg(2+)
  Evidence for the pathway: by sequence model
Step 2 of 2: Orotidine 5'-phosphate decarboxylase, gene pyrF (BUAP5A_265), UniProt B8D963, EC 4.1.1.23
  orotidine 5'-phosphate + H(+) = UMP + CO2 [RHEA:11596]
  Function: Catalyzes the decarboxylation of orotidine 5'-monophosphate (OMP) to uridine 5'-monophosphate (UMP).
  Evidence for the pathway: by sequence model

Pathway: UMP biosynthesis via de novo pathway (pyrimidine metabolism) in Buchnera aphidicola subsp. Acyrthosiphon pisum (strain 5A).
